3' methylquercetin 3-sulphate (cpd22870) in ModelSEED biochemistry

formula C16H10O10S, charge -2, mass 396.0; SMILES COc1cc(-c2oc3cc([O-])cc(O)c3c(=O)c2OS(=O)(=O)[O-])ccc1O; InChIKey CZFNXFXZXWDYMZ-UHFFFAOYSA-L

Synonyms: isorhamnetin 3-sulfate; isorhamnetin 3-sulphate

MetaCyc CPD-10900

Consumed in:
- Adenosine 3-5-bisphosphate + H+ + 3' methylquercetin 3-sulphate => 3-phosphoadenylylsulfate + Isorhamnetin (rxn20880)
- 3-phosphoadenylylsulfate + 3' methylquercetin 3-sulphate <=> Adenosine 3-5-bisphosphate + H+ + isorhamnetin 3, 4'-bisulphate (rxn20886)